Caption: Schematic signaling pathway of nutrient sensing, G−protein coupled receptors. Ligands (grey triangle) bind to nutrient−sensing receptors and coupled G−proteins to activate PLCβ2. IP3 is activated by PLCβ2 and binds to IP3 receptors to cause intracellular Ca2+ release (red arrow), which drives the opening of the TRPM5 cation channel and Na+ influx (dark yellow arrow). These changes lead to increased incretin and cytokine secretion by enteroendocrine cells. These molecules could have an influence on the gene and protein expressions, various cytokine and hormone secretion, and modified cell proliferation of target cells
Paper: The Effects of Artificial Sweeteners on Intestinal Nutrient-Sensing Receptors: Dr. Jekyll or Mr. Hyde?. Edit Posta, et al. Life (Basel). 2024 Jan;14(1). PMC10817473, F1
Pathway figure: Schematic signaling pathway of nutrient sensing, G−protein coupled receptors
